MNXR185269: reaction in the MetaNetX namespace

Reaction: a (9Z)-octadecenoyl-containing glycerolipid + 2 FERROCYTOCHROME-B5 + O2 = 2 FERRICYTOCHROME-B5 + Linoleoyl-[glycerolipid] + 2 H2O
Not balanced or not checked.

The same reaction in each source database:
- ModelSEED rxn43617: O2 + 2 H+ + 2 FERROCYTOCHROME-B5 + Oleoyl-groups = 2 H2O + 2 FERRICYTOCHROME-B5 + Linoleoyl-groups
